Ortholog: homeobox protein homothorax
KEGG ortholog K16672
Symbol: HTH

Pathways:
* Hippo signaling pathway - fly (map04391)

Functional classification:
* KEGG Orthology (KO) > Brite Hierarchies > Protein families: genetic information processing > Transcription factors
* Transcription factors > Eukaryotic type > Helix-turn-helix > Homeo domain TALE

Genes in model organisms:
* Drosophila melanogaster (fruit fly): hth

References:
* Kurant E et al. Dorsotonals/homothorax, the Drosophila homologue of meis1, interacts with extradenticle in patterning of the embryonic PNS. Development 125:1037-48 (1998) PMID:9463350
* Kurant E et al. Mutational analysis of the Drosophila homothorax gene. Genetics 157:689-98 (2001)
